Automatic matches of the figure's words to Homo sapiens gene names (unchecked): CAMK4, CAMK2G, CAMK1, CAMK1D, CAMK1G, CAMK2A, CAMK2B, CAMK2D, MAPK1, MAPK3, MAPK11, MAPK12, MAPK13, MAPK14, MAPK8, MAPK9, MAPK10, PPA1, NPY4R, NPY4R2, CREB1, CREB3, CREB5, CREB3L1, CREB3L2, CREB3L3, CREB3L4, CREM, ATF1, ATF2

Caption: LTCCs are voltage-gated Ca2+ channels that form heteromeric complexes on the neuronal membrane and are composed of a voltage-sensitive Ca2+ pore forming Cav or α1 subunit and auxiliary β, α2δ and γ subunits (, ). Two LTCC subunits have been found in the brain, the Cav1.2 (α1C) and Cav1.3 (α1D) subunit (). Activation of LTCCs results in influx of intracellular Ca2+ and activates either the Ca2+/calmodulin (CaM)-dependent kinase (CaMK) or Ca2+/CaM-dependent phosphatase pathways (, ; ; , ; ; ; ). The two primary kinase pathways activated by LTCCs are the Ca2+/CaM kinase (CaMK) and the MAP (ERK1/2) kinase pathways, and the primary phosphatase pathway is the calcineurin (PP2B) pathway. In the VTA, NAc and dorsal striatum both these pathways activate intraneuronal mediators involved in psychostimulant actions that leads to the downstream activation of the transcription factor CREB (cyclic AMP response element-binding protein) and CREB-mediated gene expression, which are critical mediators of psychostimulant-induced neuronal plasticity (; , , ).
Paper: Psychostimulants, Protein phosphorylation and Gene expression: a growing role of L-type calcium channels. Anjali M. Rajadhyaksha, et al. Cellscience. ;2(1):127-144. PMC1466347, F2
Pathway figure: Ca2+/calmodulin (CaM)-dependent kinase (CaMK) and Ca2+/CaM-dependent phosphatase pathways
